dolabella-3,7-dien-18-ol synthase
Rhea reaction RHEA:16345

Enzyme classification: EC 4.2.3.167, dolabella-3,7-dien-18-ol synthase
Equation: (2E,6E,10E)-geranylgeranyl diphosphate + H2O = (3E,7E)-dolabella-3,7-dien-18-ol + diphosphate
Left side:
- (2E,6E,10E)-geranylgeranyl diphosphate [2-trans,6-trans,10-trans-geranylgeranyl diphosphate(3−)]: CHEBI:58756; formula C20H33O7P2, charge -3; SMILES CC(C)=CCC/C(C)=C/CC/C(C)=C/CC/C(C)=C/COP(=O)([O-])OP(=O)([O-])[O-]
- H2O [water]: CHEBI:15377; formula H2O, charge 0; SMILES O
Right side:
- (3E,7E)-dolabella-3,7-dien-18-ol: CHEBI:137565; formula C20H34O, charge 0; SMILES C/C1=C\C[C@@]2(C)CC[C@@H](C(C)(C)O)[C@@H]2CC/C(C)=C/CC1
- diphosphate [diphosphate(3−)]: CHEBI:33019; formula HO7P2, charge -3; SMILES O=P([O-])([O-])OP(=O)([O-])O
Reaction SMILES (left to right): CC(C)=CCC/C(C)=C/CC/C(C)=C/CC/C(C)=C/COP(=O)([O-])OP(=O)([O-])[O-].[H]O[H]>>[H][C@@]12CC/C(C)=C/CC/C(C)=C/C[C@@]1(C)CC[C@H]2C(C)(C)O.O=P([O-])([O-])OP(=O)([O-])O
Status: approved, chemically balanced.
Cross-references: MetaCyc RXN-18811; KEGG R11832

Enzymes curated in Swiss-Prot (2 proteins, 1 organisms):
- Arabidopsis thaliana (Mouse-ear cress): TPS20, Bifunctional dolabella-3,7-dien-18-ol synthase/dolathalia-3,7,11-triene synthase TPS20, chloroplastic (A0A178U9Y5; experimental; PMID:27933080); TPS06, Dolabella-3,7-dien-18-ol synthase TPS06 (Q84UU9; experimental; PMID:27933080)

Literature: PMID:27933080
